Pathway: molybdopterin biosynthesis
Organism: Methanoregula boonei (strain DSM 21154 / JCM 14090 / 6A8)

Class: Cofactor biosynthesis

Member: Probable cyclic pyranopterin monophosphate synthase, gene moaC (Mboo_1826), UniProt A7I9D1, EC 4.6.1.17
  (8S)-3',8-cyclo-7,8-dihydroguanosine 5'-triphosphate = cyclic pyranopterin phosphate + diphosphate [RHEA:49580]
  Evidence for the pathway: by sequence model
